Rabggta, Rab geranylgeranyl transferase, a subunit (Mus musculus)
============================================================

Lipid-related gene in the LIPID MAPS Proteome Database (LMP006518). Gene ID 56187. UniProt Q9JHK4.

Synonyms: gm
Map Location: 14 C3 14 28.19 cM
EC Number: 2.5.1.60
Catalytic Activity: Geranylgeranyl diphosphate + protein-cysteine = S-geranylgeranyl-protein + diphosphate.
Disease: Note=Defects in Rabggta are the cause of the gunmetal (gm) phenotype. Mice homozygous for gm have prolonged bleeding, thrombocytopenia and reduced platelet alpha- and delta-granule contents. {ECO:0000269 PubMed:10737774}.
Enzyme Regulation: The enzymatic reaction requires the aid of a Rab escort protein (also called component A), such as CHM. {ECO:0000250}.
Function: Catalyzes the transfer of a geranylgeranyl moiety from geranylgeranyl diphosphate to both cysteines of Rab proteins with the C-terminal sequence -XXCC, -XCXC and -CCXX, such as RAB1A, RAB3A, RAB5A and RAB7A. {ECO:0000269 PubMed:10737774}.
Similarity: Belongs to the protein prenyltransferase subunit alpha family. {ECO:0000305}.
Similarity: Contains 5 LRR (leucine-rich) repeats. {ECO:0000305}.
Similarity: Contains 6 PFTA repeats. {ECO:0000255 PROSITE- ProRule:PRU00488}.
Subunit: Heterotrimer composed of RABGGTA, RABGGTB and CHM; within this trimer, RABGGTA and RABGGTB form the catalytic component B, while CHM (component A) mediates peptide substrate binding. The Rab GGTase dimer (RGGT) interacts with CHM (component A) prior to Rab protein binding; the association is stabilized by geranylgeranyl pyrophosphate (GGpp). The CHM:RGGT:Rab complex is destabilized by GGpp (By similarity). {ECO:0000250}.
GO function: Rab geranylgeranyltransferase activity (IMP); Rab GTPase binding (ISS); zinc ion binding (IEA)
GO process: protein geranylgeranylation (IMP)
GO component: Rab-protein geranylgeranyltransferase complex (ISS)
Domains: Leucine-rich repeat; Protein prenyltransferase, alpha subunit; Rab geranylgeranyltransferase, alpha subunit, insert-domain